A KEGG ortholog group

## Functional classification
* KEGG Orthology (KO) > Brite Hierarchies > Protein families: metabolism > Protein phosphatases and associated proteins
* Protein phosphatases and associated proteins > Protein serine/threonine phosphatases > Phosphoprotein phosphatases (PPPs) > Protein phosphatase-1 > PP1-interacting proteins (PIPs)

The ortholog described above: A-kinase anchor protein 11
KEGG ortholog K16527
Symbol: AKAP11

## Genes in model organisms
* Homo sapiens (human): AKAP11
* Mus musculus (house mouse): Akap11
* Rattus norvegicus (rat): Akap11
* Danio rerio (zebrafish): akap11

## Cross-references
* GO: 0034237

## References
* Reinton N et al. Localization of a novel human A-kinase-anchoring protein, hAKAP220, during spermatogenesis. Dev Biol 223:194-204 (2000) doi:10.1006/dbio.2000.9725
